Biosynthesis of pentamycin in Streptomyces sp. S816

Organism: Streptomyces sp. S816 (NCBI taxon 2283197)
Biosynthetic class: PKS, Type I
Locus: QQVZ01000001.1, positions 152303-233937. Evidence linking the locus to the compound: Correlation of genomic and metabolomic data [doi:10.1021/acschembio.9b00270]; In vitro expression [doi:10.1021/acschembio.9b00270]
Annotation: completeness complete, quality questionable.

Compounds
- pentamycin: C35H58O12, 670.3928 Da; SMILES CCCCC[C@H]([C@@H]1[C@H](C[C@H](C[C@H](C[C@H](C[C@H](C[C@H]([C@H]([C@@H](/C(=C/C=C/C=C/C=C/C=C/[C@@H]([C@H](OC1=O)C)O)/C)O)O)O)O)O)O)O)O)O; bioactivity: Antifungal, Antifungal (tested, not observed); structure evidence: Mass spectrometry [doi:10.1021/jacs.3c03011]; database ids pubchem:5282200, npatlas:NPA021206

Genes, in cluster order
- rifR (DV517_01290, TGZ15156.1; 255 aa, - strand): oleoyl-ACP hydrolase. predicted role: biosynthetic, additional; domain order Thioesterase
- DV517_01300 (TGZ15157.1; 547 aa, - strand): cholesterol oxidase
- DV517_01310 (TGZ15158.1; 192 aa, - strand): hypothetical protein
- DV517_01320 (TGZ15159.1; 1188 aa, + strand): hypothetical protein. predicted role: regulatory
- DV517_01330 (TGZ15160.1; 80 aa, - strand): ferredoxin. predicted role: other
- DV517_01340 (TGZ15161.1; 404 aa, - strand): cytochrome P450. predicted role: biosynthetic, additional; domains p450
- DV517_01350 (TGZ15162.1; 399 aa, - strand): cytochrome P450. predicted role: biosynthetic, additional; domains p450
- adhP (DV517_01360, TGZ15163.1; 418 aa, - strand): crotonyl-CoA carboxylase/reductase. predicted role: biosynthetic, additional; domain order PKS_ER
- ptnA5 (DV517_01370, TGZ15164.1; 3353 aa, - strand): polyketide synthase. predicted role: biosynthetic; domain order PKS_Docking_Nterm - PKS_KS(Modular-KS) - PKS_AT - PKS_KR - ACP - PKS_KS(Modular-KS) - PKS_AT - PKS_KR - PKS_PP - Thioesterase
- ptnA4 (DV517_01380, TGZ15165.1; 6153 aa, - strand): polyketide synthase. predicted role: biosynthetic; domain order PKS_Docking_Nterm - PKS_KS(Modular-KS) - PKS_AT - PKS_KR - PKS_PP - PKS_KS(Modular-KS) - PKS_AT - PKS_KR - PKS_PP - PKS_KS(Modular-KS) - PKS_AT - PKS_KR - ACP - PKS_KS(Modular-KS) - PKS_AT - PKS_KR - PKS_PP - PKS_Docking_Cterm
- ptnA3 (DV517_01390, TGZ15166.1; 1823 aa, - strand): polyketide synthase. predicted role: biosynthetic; domain order PKS_Docking_Nterm - PKS_KS(Modular-KS) - PKS_AT - PKS_DH - PKS_KR - PKS_PP - PKS_Docking_Cterm
- ptnA2 (DV517_01400, TGZ15167.1; 3613 aa, - strand): polyketide synthase. predicted role: biosynthetic; domain order PKS_Docking_Nterm - PKS_KS(Modular-KS) - PKS_AT - PKS_DH - PKS_KR - ACP - PKS_KS(Modular-KS) - PKS_AT - PKS_DH - PKS_KR - ACP - PKS_Docking_Cterm
- ptnA1 (DV517_01410, TGZ15168.1; 7840 aa, - strand): polyketide synthase. predicted role: biosynthetic; domain order PKS_KS(Hybrid-KS) - PKS_AT - ACP - PKS_KS(Modular-KS) - PKS_AT - PKS_KR - ACP - PKS_KS(Modular-KS) - PKS_AT - PKS_DH - PKS_KR - PKS_PP - PKS_KS(Modular-KS) - PKS_AT - PKS_DH - PKS_KR - ACP - PKS_KS(Modular-KS) - PKS_AT - PKS_DH - PKS_KR - ACP - PKS_Docking_Cterm
- PtnJ (DV517_01420, TGZ15169.1; 405 aa, + strand): Cytochrome P450 (hydroxylation of C-14). predicted role: biosynthetic, additional; domains p450
- PtnI (DV517_01430, TGZ15170.1; 64 aa, + strand): ferredoxin. predicted role: other

Enzyme order: PtnA1+PtnA2+PtnA3+PtnA4+PtnA5->PtnD+PtnC->PtnI+PtnJ => Pentamycin, The reaction until FilipinIII is proposed based on homology with FilipinIII BGC (pte cluster, BGC0000059, 	BGC0002789). Pentamycin is produced by conversion of filipinIII by cytochrome P450 (PtnJ) together with the help of ferredoxin (PtnI). (makes a precursor) [doi:10.1021/acschembio.9b00270]

Operon: ptnA4, ptnA3, ptnA5, ptnA2, ptnA1

References: doi:10.1021/acschembio.9b00270, doi:10.1021/jacs.3c03011, doi:10.1186/s40538-025-00877-w, doi:10.1016/j.postharvbio.2025.113936